Caption: a Our hypothesis regarding the role of P300 in promoting aPKC-ι transcription is via binding to Elk1. In this hypothesis model, the luminescence levels of the Elk1-MUT and Elk1-MUT + P300-siRNA groups were identical, and lower than NC and P300-siRNA groups. Cells transfected with empty vector and a preserved ELK1 binding site vector were used as the negative control (NC). b The hypothesis model for the role of P300 in promoting aPKC-ι transcription via binding to Elk1 and other transcription factors. In this hypothesis model, the brightest luminescence level was in the NC group, and the darkest luminescence level was detected in the promoter Elk1-MUT + P300-siRNA group. Cells transfected with empty vector and a preserved ELK1 binding site vector were used as the negative control (NC). c The hypothesis regulatory network of the aPKC-ι signaling pathway in HCC: aPKC-ι-Par6-Rac1-Pak-Mek-Erk signaling axis and P300 jointly act on the Elk1 site of the aPKC-ι promoter to promote aPKC-ι transcription. TGF-β1 promotes EMT through the phosphorylation of Par6 and the involvement of aPKC-ι. aPKC-ι signals to downstream effectors such as Par6, Rac1, Mek, Erk, and NF-kB, which are important for tumor invasion, growth and anti-apoptosis. Arrows indicate the flow of signaling pathways; dotted arrows indicate potential flow of signaling pathways; the red dotted line indicates blocked binding; phosphorylation events are indicated by circled pS. See text for discussion and details.
Paper: Transcription co-activator P300 activates Elk1-aPKC-ι signaling mediated epithelial-to-mesenchymal transition and malignancy in hepatocellular carcinoma. Chaoqun Ma, et al. Oncogenesis. 2020 Mar;9(3):32. PMC7060348, F6
Pathway figure: Transcription co-activator P300 activates Elk1-aPKC-ι signaling mediated epithelial-to-mesenchymal transition and malignancy in hepatocellular carcinoma
